CSTA: pathway-derived functional interactions
Reactome functional interaction network. Organism: Homo sapiens.

CSTA is acted on by [catalysis] CASP14.
CSTA is acted on by [expression control] TFAP2A, TFAP2C.
CSTA is functionally linked, without direction, to [same complex, shared input] CDSN, EVPL, IVL, LCE1A, LCE3D, LORICRIN, PPL, SPRR1A, SPRR1B, SPRR2A, SPRR2B, SPRR2D, SPRR2E, SPRR2F, SPRR2G, SPRR3, TGM1.